Compound: Hydrobromic acid
KEGG compound C13645
Also called: HBr

Properties
- Formula: HBr
- Exact mass: 79.9262
- Mol weight: 80.91

Reactions
- Tetrabromobisphenol A <=> Tribromobisphenol A + Hydrobromic acid (R06876, EC 1.97.1.-)
- Tribromobisphenol A <=> Dibromobisphenol A + Hydrobromic acid (R06877, EC 1.97.1.-)
- Dibromobisphenol A <=> Monobromobisphenol A + Hydrobromic acid (R06878, EC 1.97.1.-)
- Monobromobisphenol A <=> Bisphenol A + Hydrobromic acid (R06879, EC 1.97.1.-)
- 1,2-Dibromoethane + NADPH + Oxygen + H+ <=> 2-Bromoacetaldehyde + NADP+ + H2O + Hydrobromic acid (R07112, EC 1.14.14.-)
- 1,2-Dibromoethane + Glutathione + H+ <=> Glutathione episulfonium ion + 2 Hydrobromic acid (R07113, EC 2.5.1.18)
- 2-Bromoacetaldehyde + Glutathione <=> S-(Formylmethyl)glutathione + Hydrobromic acid (R07116, EC 2.5.1.18)
- Alkane + Hydrobromic acid + Hydrogen peroxide <=> RBr + 2 H2O (R09505, EC 1.11.1.18)

Cross-references
- CAS: 10035-10-6
- PubChem: 586255
- NIKKAJI: J95.186B
